LT
Organism: Homo sapiens
Source: CellChatDB complex, pathway

Members (5):
1. LTA, LTBR, TNFRSF14, TNFRSF1A, TNFRSF1B